# Cocaine (USP)
KEGG drug D00110

Properties
* Formula: C17H21NO4
* Exact mass: 303.1471
* Mol weight: 303.35
* Source: Erythroxylum coca

Efficacy
* Anesthetic (topical), Narcotic

Targets
* SLC6A3 (DAT1)
* SLC6A4 (HTT)
* SLC6A2 (NAT1)
* KCNH2
* SCN1A
* SCN2A
* SCN3A
* SCN4A
* SCN5A
* SCN8A
* SCN9A
* SCN10A
* SCN11A

Pathways of the targets
* Synaptic vesicle cycle (hsa04721)
* Serotonergic synapse (hsa04726)
* Dopaminergic synapse (hsa04728)
* Cocaine addiction (hsa05030)

Class
* Neuropsychiatric agent
* DG02030  Anesthetics
* DG01675  Local anesthetic
* DG01674  Esterified local anesthetic

Classification
* Anatomical Therapeutic Chemical (ATC) classification > N NERVOUS SYSTEM > N01 ANESTHETICS > N01B ANESTHETICS, LOCAL > N01BC Esters of benzoic acid > N01BC01 Cocaine
* Anatomical Therapeutic Chemical (ATC) classification > R RESPIRATORY SYSTEM > R02 THROAT PREPARATIONS > R02A THROAT PREPARATIONS > R02AD Anesthetics, local > R02AD03 Cocaine
* Anatomical Therapeutic Chemical (ATC) classification > S SENSORY ORGANS > S01 OPHTHALMOLOGICALS > S01H LOCAL ANESTHETICS > S01HA Local anesthetics > S01HA01 Cocaine
* Anatomical Therapeutic Chemical (ATC) classification > S SENSORY ORGANS > S02 OTOLOGICALS > S02D OTHER OTOLOGICALS > S02DA Analgesics and anesthetics > S02DA02 Cocaine
* Drug groups > Neuropsychiatric agent > DG02030  Anesthetics > DG01675  Local anesthetic > DG01674  Esterified local anesthetic > DG00808  Cocaine
* Target-based classification of drugs > Ion channels > Voltage-gated ion channels > Sodium channels > SCN1A
* Target-based classification of drugs > Ion channels > Voltage-gated ion channels > Sodium channels > SCN2A
* Target-based classification of drugs > Ion channels > Voltage-gated ion channels > Sodium channels > SCN3A
* Target-based classification of drugs > Ion channels > Voltage-gated ion channels > Sodium channels > SCN4A
* Target-based classification of drugs > Ion channels > Voltage-gated ion channels > Sodium channels > SCN5A
* Target-based classification of drugs > Ion channels > Voltage-gated ion channels > Sodium channels > SCN8A
* Target-based classification of drugs > Ion channels > Voltage-gated ion channels > Sodium channels > SCN9A
* Target-based classification of drugs > Ion channels > Voltage-gated ion channels > Sodium channels > SCN10A
* Target-based classification of drugs > Ion channels > Voltage-gated ion channels > Sodium channels > SCN11A
* Target-based classification of drugs > Ion channels > Voltage-gated ion channels > Potassium channels > KCNH2
* Target-based classification of drugs > Transporters > Solute carrier family > SLC6 > SLC6A2 (NAT1)
* Target-based classification of drugs > Transporters > Solute carrier family > SLC6 > SLC6A3 (DAT1)
* Target-based classification of drugs > Transporters > Solute carrier family > SLC6 > SLC6A4 (HTT)
* Narcotics and psychotropics in Japan [br08308.html] > Narcotics by Control Act Article 2 Table 1 (76 substances)

Comment
* Coca alkaloids
* Same as: C01416
* ATC code: N01BC01 R02AD03 S01HA01 S02DA02
* Chemical structure group: DG00808
* Product (DG00808): D02182<US>

Cross-references
* CAS: 50-36-2
* PubChem: 7847178
* PDB-CCD: COC[PDBj]
* LigandBox: D00110
* NIKKAJI: J43.264D
